Reaction: GDP + VI2Fuc-nLc6 = GDP-L-fucose + I-antigen
Not balanced or not checked.
Compounds:
- GDP (MNXM1103285; chebi:58189), C10H12N5O11P2, charge -3, SMILES NC1=NC2=C(N=CN2[C@@H]2O[C@H](COP(=O)([O-])OP(=O)([O-])[O-])[C@@H](O)[C@H]2O)C(=O)N1
- VI2Fuc-nLc6 (MNXM735740; biggM:fucgalacglcgal14acglcgalgluside_cho), C65H112N3O37*, charge 0, SMILES [*]C(=O)N[C@@H](CO[C@@H]1O[C@H](CO)[C@@H](O[C@@H]2O[C@H](CO)[C@H](O)[C@H](O[C@@H]3O[C@H](CO)[C@@H](O[C@@H]4O[C@H](CO)[C@H](O)[C@H](O[C@@H]5O[C@H](CO)[C@@H](O[C@@H]6O[C@H](CO)[C@H](O)[C@H](O)[C@H]6O[C@@H]6O[C@@H](C)[C@@H](O)[C@@H](O)[C@@H]6O)[C@H](O)[C@H]5NC(C)=O)[C@H]4O)[C@H](O)[C@H]3NC(C)=O)[C@H]2O)[C@H](O)[C@H]1O)[C@H](O)/C=C/CCCCCCCCCCCCC
- GDP-L-fucose (MNXM1364175; chebi:17009), C16H25N5O15P2, charge 0, SMILES C[C@@H]1OC(OP(=O)(O)OP(=O)(O)OC[C@H]2O[C@@H](N3C=NC4=C3N=C(N)NC4=O)[C@H](O)[C@@H]2O)[C@@H](O)[C@H](O)[C@@H]1O
- I-antigen (MNXM162757; biggM:galacglcgal14acglcgalgluside_cho)

The same reaction in each source database:
- BiGG: GDP C10H12N5O11P2 + H+ + VI2Fuc-nLc6 = GDP-L-fucose + I-antigen

Names: Galactoside 2-alpha-L-fucosyltransferase 1

Source identifiers: BiGG FUT16g_cho
MetaNetX MNXR99728
